Organism: Homo sapiens
Source: DisGeNet, disease

Members (14):
ALPL, ANKRD11, CTC1, CYP27A1, CYP2R1, DHCR7, ESR1, GC, IGF1, KCNMA1, LRP2, MMP2, PHOSPHO1, SLC20A1

Category: Osteopenia